Pathway figure: RIF1 Links Replication Timing with Fork Reactivation and DNA Double-Strand Break Repair
Paper: RIF1 Links Replication Timing with Fork Reactivation and DNA Double-Strand Break Repair. Janusz Blasiak, et al. Int J Mol Sci. 2021 Nov;22(21):11440. PMC8583789, F7
Candidate Homo sapiens genes, from OCR of the figure and alias matching: RIF1, SHLD1, SHLD2, ASTE1, BRCA1, MRE11, BARD1
Candidate Mus musculus genes, from OCR of the figure and alias matching: Rif1, Shld1, Shld2, Aste1, Brca1, Bard1

Caption: The TP53BP1 (53BP1)-RIF1-shieldin signaling with the choice of DSBR pathway in G1. RIF1 with phosphorylated TP53BP1 and assisted by MAD2L2 and TPIP, inhibits accumulation of phosphorylated CtIP and BRCA1 at DSB sites, preventing their interaction with MRE11 and end resection, and as a consequence, inhibits HRR. Shieldin, represented here by the SDHLD1–SHLD2 complex, promotes NHEJ by interaction with NHEJ proteins (not shown). It may be also involved in CtIP/BRCA1 inhibition (not shown). The CST complex inhibits end resection and HRR downstream of shieldin, so does the ASTE complex. Phosphorylation is marked by only single phosphate residue (P). All abbreviations are defined in the main text.
